Reaction: dimethylallyl-diphosphate:(6aS,11aS)-3,6a,9-trihydroxypterocarpan dimethylallyltransferase
KEGG reaction R07272

## Equation
Dimethylallyl diphosphate + 3,6,9-Trihydroxypterocarpan <=> Diphosphate + 4-Glyceollidin

## Compounds
Diphosphate (C00013, H4P2O7)
Dimethylallyl diphosphate (C00235, C5H12O7P2)
3,6,9-Trihydroxypterocarpan (C01263, C15H12O5)
4-Glyceollidin (C15510, C20H20O5)

## Substrate-product pairs
3,6,9-Trihydroxypterocarpan / 4-Glyceollidin (RC01869)

## Pathways
Isoflavonoid biosynthesis (map00943)
Biosynthesis of secondary metabolites (map01110)

## Enzymes
trihydroxypterocarpan dimethylallyltransferase (EC 2.5.1.36)

## Cross-references
RHEA: 23187
